Imam2013 - Metabolic network in Rhodobacter sphaeroides (iRsp1140) (BioModels MODEL1304240000): Porphyrin and chlorophyll metabolism
Organism: Cereibacter sphaeroides
59 reactions and 55 genes.

1. 5-aminolevulinate synthase (RXN0621)
   Succinyl-CoA + Glycine + H -> 5-Aminolevulinate + CoA + CO2  (cytosol)
   Genes: RSP_2984 or RSP_3028

2. delta-aminolevulinic acid dehydratase (RXN0629)
   2 5-Aminolevulinate <-> Porphobilinogen + 2 H2O + H  (cytosol)
   Genes: RSP_2848

3. porphobilinogen deaminase (RXN0633)
   4 Porphobilinogen + H2O -> Hydroxymethylbilane + 4 NH3  (cytosol)
   Genes: RSP_0679

4. hypothetical protein (RXN0638)
   Hydroxymethylbilane <-> UroporphyrinogenIII + H2O  (cytosol)
   Genes: RSP_6208

5. uroporphyrinogen decarboxylase (RXN0622)
   UroporphyrinogenIII + 4 H <-> CoproporphyrinogenIII + 4 CO2  (cytosol)
   Genes: RSP_0680

6. coproporphyrinogen III oxidase (RXN0630)
   CoproporphyrinogenIII + Oxygen + 2 H -> ProtoporphyrinogenIX + 2 CO2 + 2 H2O  (cytosol)
   Genes: RSP_0682 or RSP_3816

7. RXN0661
   ProtoporphyrinogenIX + 3 Oxygen -> Protoporphyrin + 3 H2O2  (cytosol)
   Genes: RSP_1508

8. magnesium chelatase (RXN0623)
   ATP + Protoporphyrin + Magnesium + H2O <-> ADP + Orthophosphate + Magnesiumprotoporphyrin + 2 H  (cytosol)
   Genes: RSP_0274 and RSP_0273andRSP_0287

9. Mg-protoporphyrin IX methyl transferase (RXN0662)
   S-Adenosyl-L-methionine + Magnesiumprotoporphyrin <-> S-Adenosyl-L-homocysteine + Magnesiumprotoporphyrinmonomethylester  (cytosol)
   Genes: RSP_0289

10. uroporphyrin-III C-methyltransferase (RXN0640)
   2 S-Adenosyl-L-methionine + UroporphyrinogenIII + H <-> 2 S-Adenosyl-L-homocysteine + Precorrin2  (cytosol)
   Genes: RSP_2820 or RSP_1944

11. precorrin-2 C20-methyltransferase (RXN0641)
   S-Adenosyl-L-methionine + Precorrin2 <-> S-Adenosyl-L-homocysteine + Precorrin3A  (cytosol)
   Genes: RSP_2826

12. precorrin-3 methyltransferase (RXN0642)
   S-Adenosyl-L-methionine + Precorrin3B <-> S-Adenosyl-L-homocysteine + Precorrin4 + H  (cytosol)
   Genes: RSP_2824

13. precorrin-4 C11-methyltransferase (RXN0643)
   S-Adenosyl-L-methionine + Precorrin4 <-> S-Adenosyl-L-homocysteine + Precorrin5  (cytosol)
   Genes: RSP_2821

14. precorrin 6A synthase (RXN0644)
   Precorrin6X + Acetate + S-Adenosyl-L-homocysteine + H <-> Precorrin5 + S-Adenosyl-L-methionine + H2O  (cytosol)
   Genes: RSP_2819

15. coproporphyrinogen III oxidase (RXN0631)
   CoproporphyrinogenIII + 2 S-Adenosyl-L-methionine + 2 H -> ProtoporphyrinogenIX + 2 CO2 + 2 L-Methionine + 2 5'-Deoxyadenosine  (cytosol)
   Genes: RSP_0317 or RSP_0699 or RSP_1224

16. RXN1445
   ProtoporphyrinogenIX + FAD <-> Protoporphyrin + FADH2 + 4 H  (cytosol)
   Genes: RSP_1508

17. ferrochelatase (RXN0632)
   Protoporphyrin + Fe2 <-> Heme + 2 H  (cytosol)
   Genes: RSP_1197

18. protoheme IX farnesyltransferase (RXN0634)
   Heme + trans,trans-Farnesyldiphosphate + H2O <-> HemeO + Diphosphate  (cytosol)
   Genes: RSP_1827

19. putative cytochrome oxidase assembly factor (RXN0636)
   HemeO + Oxygen <-> HemeA + H2O  (cytosol)
   Genes: RSP_3831

20. putative precorrin-6y C5,15-methyltransferase (RXN0646)
   2 S-Adenosyl-L-methionine + Precorrin6Y <-> 2 S-Adenosyl-L-homocysteine + Precorrin8X + CO2 + H  (cytosol)
   Genes: RSP_2823

21. precorrin-8X methylmutase (RXN0647)
   Precorrin8X + H <-> Hydrogenobyrinate  (cytosol)
   Genes: RSP_6217

22. cobyrinic acid a,c-diamide synthase (RXN0648)
   Hydrogenobyrinate + 2 L-Glutamine + 2 ATP + 2 H2O <-> Hydrogenobyrinatea,cdiamide + 2 Orthophosphate + 2 L-Glutamate + 2 ADP + 2 H  (cytosol)
   Genes: RSP_3185

23. cobyric acid synthase (RXN0652)
   Adenosylcobyrinatea,cdiamide + 4 L-Glutamine + 4 ATP + 4 H2O <-> Adenosylcobyrinatehexaamide + 4 L-Glutamate + 4 Orthophosphate + 4 ADP + 3 H  (cytosol)
   Genes: RSP_0796

24. adenosylcobinamide-phosphate synthase (RXN0653)
   Adenosylcobyrinatehexaamide + D-1-Aminopropan-2-olO-phosphate + ATP <-> Adenosylcobinamidephosphate + ADP + Orthophosphate + H  (cytosol)
   Genes: RSP_0430

25. adenosylcobinamide kinase (RXN0655)
   Adenosylcobinamide + ATP <-> Adenosylcobinamidephosphate + ADP + H  (cytosol)
   Genes: RSP_0602

26. adenosylcobinamide kinase (RXN0656)
   Adenosylcobinamide + GTP <-> Adenosylcobinamidephosphate + GDP + H  (cytosol)
   Genes: RSP_0602

27. adenosylcobinamide kinase (RXN0657)
   Adenosylcobinamidephosphate + GTP + H <-> Adenosine-GDP-cobinamide + Diphosphate  (cytosol)
   Genes: RSP_0602

28. cobalamin-5-phosphate synthase (RXN0658)
   Adenosine-GDP-cobinamide + alpha-Ribazole <-> Cobamidecoenzyme + GMP + H  (cytosol)
   Genes: RSP_2427

29. adenosylcobinamide-phosphate synthase (RXN0654)
   Adenosylcobyrinatehexaamide + (R)-1-Aminopropan-2-ol + ATP -> Adenosylcobinamide + ADP + Orthophosphate  (cytosol)
   Genes: RSP_0430

30. cob(I)yrinic acid a,c-diamide adenosyltransferase (RXN0650)
   ATP + Cobinamide + H <-> Triphosphate + Adenosylcobinamide  (cytosol)
   Genes: RSP_2831

31. cob(I)yrinic acid a,c-diamide adenosyltransferase (RXN0651)
   ATP + Cob(I)yrinatea,cdiamide <-> Triphosphate + Adenosylcobyrinatea,cdiamide  (cytosol)
   Genes: RSP_2831

32. adenosylcobinamide amidohydrolase (RXN0674)
   Adenosylcobinamide + H2O -> Adenosylcobyrinatehexaamide + (R)-1-Aminopropan-2-ol + H  (cytosol)
   Genes: RSP_2406

33. cobaltochelatase (RXN0649)
   Hydrogenobyrinatea,cdiamide + Cobaltion + ATP + H2O <-> Cob(II)yrinatea,cdiamide + Orthophosphate + ADP + 4 H  (cytosol)
   Genes: RSP_2827 and RSP_1977and RSP_1976

34. cob(II)yrinic acid a,c-diamide reductase (RXN0659)
   2 Cob(II)yrinatea,cdiamide + ReducedFMN <-> 2 Cob(I)yrinatea,cdiamide + FMN + H  (cytosol)
   Genes: RSP_3218

35. RXN1317
   Precorrin3A + Oxygen + NADH + H <-> Precorrin3B + NAD + H2O  (cytosol)
   Genes: ?

36. magnesium-protoporphyrin IX monomethyl ester cyclase (RXN0663)
   Magnesiumprotoporphyrinmonomethylester + NADPH + H + Oxygen -> 13(1)-Hydroxy-magnesium-protoporphyrinIX13-monomethylester + NADP + H2O  (cytosol)
   Genes: RSP_0294

37. magnesium-protoporphyrin IX monomethyl ester cyclase (RXN0670)
   13(1)-Hydroxy-magnesium-protoporphyrinIX13-monomethylester + NADPH + H + Oxygen -> 13(1)-Oxo-magnesium-protoporphyrinIX13-monomethylester + NADP + 2 H2O  (cytosol)
   Genes: RSP_0294

38. magnesium-protoporphyrin IX monomethyl ester cyclase (RXN0671)
   13(1)-Oxo-magnesium-protoporphyrinIX13-monomethylester + NADPH + Oxygen -> Divinylprotochlorophyllide + NADP + 2 H2O  (cytosol)
   Genes: RSP_0294

39. bacteriochlorophyll synthase, 23 kDa subunit (BchJ) (RXN0635)
   Divinylprotochlorophyllide + NADPH + H <-> Protochlorophyllide + NADP  (cytosol)
   Genes: RSP_0280

40. protochlorophyllide reductase iron-sulfur ATP-binding protein (RXN0664)
   Protochlorophyllide + ATP + H2O + H + Reducedferredoxin <-> Chlorophyllidea + ADP + Orthophosphate + Oxidizedferredoxin  (cytosol)
   Genes: RSP_0285 and RSP_0286 and RSP_0288

41. bacteriochlorophyll/chlorophyll a synthase (RXN0624)
   Chlorophyllidea + Phytyldiphosphate <-> Chlorophylla + Diphosphate  (cytosol)
   Genes: RSP_0279

42. 2-vinyl bacteriochlorophyllide hydratase (RXN0669)
   Chlorophyllidea + H2O <-> 3-Hydroxyethylchlorophyllidea  (cytosol)
   Genes: RSP_0284

43. chlorophyllide reductase (RXN0673)
   3-Hydroxyethylchlorophyllidea + ATP + Reducedferredoxin + H + H2O <-> 3-Hydroxyethylbacteriochlorophyllidea + Oxidizedferredoxin + ADP + Orthophosphate  (cytosol)
   Genes: RSP_0260 and RSP_0261 and RSP_0262

44. RXN0627
   Bacteriochlorophyllideb + 2 H + Reducedferredoxin <-> Bacteriochlorophyllidea + Oxidizedferredoxin  (cytosol)
   Genes: ?

45. bacteriochlorophyll/chlorophyll a synthase (RXN0626)
   Bacteriochlorophyllidea + Phytyldiphosphate <-> Bacteriochlorophylla + Diphosphate  (cytosol)
   Genes: RSP_0279

46. chlorophyll synthesis pathway, BchC (RXN0666)
   3-Hydroxyethylbacteriochlorophyllidea + Oxidizedferredoxin <-> Bacteriochlorophyllidea + Reducedferredoxin + 2 H  (cytosol)
   Genes: RSP_0263

47. chlorophyllide reductase (RXN0672)
   Chlorophyllidea + ATP + Reducedferredoxin + H + H2O <-> 3-Vinylbacteriochlorophyllidea + Oxidizedferredoxin + ADP + Orthophosphate  (cytosol)
   Genes: RSP_0260 and RSP_0261 and RSP_0262

48. 2-vinyl bacteriochlorophyllide hydratase (RXN0665)
   3-Vinylbacteriochlorophyllidea + H2O -> 3-Hydroxyethylbacteriochlorophyllidea  (cytosol)
   Genes: RSP_0284

49. magnesium-protoporphyrin IX monomethylester oxidative cyclase (Anaerobic) (RXN1397)
   Magnesiumprotoporphyrinmonomethylester + H2O -> Divinylprotochlorophyllide + 6 H  (cytosol)
   Genes: RSP_0281

50. RXN0639
   Hydroxymethylbilane -> UroporphyrinogenI + H2O  (cytosol)
   Genes: none (spontaneous)

51. uroporphyrinogen decarboxylase (RXN0628)
   UroporphyrinogenI + 4 H <-> CoproporphyrinogenI + 4 CO2  (cytosol)
   Genes: RSP_0680

52. aminotransferase (RXN0637)
   5-Aminolevulinate <-> (S)-4-Amino-5-oxopentanoate  (cytosol)
   Genes: RSP_1569

53. cobalt-precorrin-6x reductase (RXN0645)
   Precorrin6Y + NADP <-> Precorrin6X + NADPH + 3 H  (cytosol)
   Genes: RSP_2825

54. RXN0660
   N1-(5-Phospho-alpha-D-ribosyl)-5,6-dimethylbenzimidazole + H2O -> alpha-Ribazole + Orthophosphate  (cytosol)
   Genes: RSP_0789

55. geranylgeranyl hydrogenase (RXN0667)
   Geranylgeranyldiphosphate + 3 H + 3 NADPH -> Phytyldiphosphate + 3 NADP  (cytosol)
   Genes: RSP_0277

56. bacteriochlorophyll/chlorophyll a synthase (RXN0625)
   Bacteriochlorophyllideb + Phytyldiphosphate <-> Bacteriochlorophyllb + Diphosphate  (cytosol)
   Genes: RSP_0279

57. isopentenyl-diphosphate delta-isomerase (RXN0668)
   Isopentenyldiphosphate <-> Dimethylallyldiphosphate  (cytosol)
   Genes: RSP_0276

58. RXN1318
   ReducedFMN + Oxygen -> Dimethylbenzimidazole + D-Erythrose4-phosphate + H2O  (cytosol)
   Genes: RSP_3218

59. L-threonine-O-3-phosphate carboxy-lyase (RXN1791)
   L-Threonine O-3-phosphate -> D-1-Aminopropan-2-olO-phosphate + CO2  (cytosol)
   Genes: RSP_0789

Genes: RSP_2984, RSP_3028, RSP_0680, RSP_0274, RSP_0273andRSP_0287, RSP_0279, ?, RSP_2848, RSP_0682, RSP_3816, RSP_0317, RSP_0699, RSP_1224, RSP_1197, RSP_0679, RSP_1827, RSP_0280, RSP_3831, RSP_1569, RSP_6208, RSP_2820, RSP_1944, RSP_2826, RSP_2824, RSP_2821, RSP_2819, RSP_2825, RSP_2823, RSP_6217, RSP_3185, RSP_2827, RSP_1977and, RSP_1976, RSP_2831, RSP_0796, RSP_0430, RSP_0602, RSP_2427, RSP_3218, RSP_0789, RSP_1508, RSP_0289, RSP_0294, RSP_0285, RSP_0286, RSP_0288, RSP_0284, RSP_0263, RSP_0277, RSP_0276, RSP_0260, RSP_0261, RSP_0262, RSP_2406, RSP_0281